AMP biosynthesis via salvage pathway in Nautilia profundicola (strain ATCC BAA-1463 / DSM 18972 / AmH)

Class: Purine metabolism

Sub-pathway: AMP from ADP
Step 1 of 1: Adenylate kinase, gene adk (NAMH_1047), UniProt B9L9Y8, EC 2.7.4.3
  AMP + ATP = 2 ADP [RHEA:12973]
  Location: Cytoplasm
  Function: Catalyzes the reversible transfer of the terminal phosphate group between ATP and AMP. Plays an important role in cellular energy homeostasis and in adenine nucleotide metabolism.
  Evidence for the pathway: by sequence model
